Glucose
Caenorhabditis elegans, Comparative Toxicogenomics Database, MeSH D005947

Glucose results in decreased expression of mRNA:
- aak-2 (PMID 29763691)

Interactions in context:
- [Glucose co-treated with Monocrotophos] results in decreased expression of AAK-2 mRNA (PMID 29763691)
- [Glucose co-treated with Monocrotophos] results in increased expression of AGE-1 mRNA (PMID 29763691)
- CAT-2 protein results in increased susceptibility to [Monocrotophos co-treated with Glucose] (PMID 27995639)
- [Glucose co-treated with Monocrotophos] results in increased expression of DAF-2 mRNA (PMID 29763691)
- [Glucose co-treated with Monocrotophos] results in decreased expression of SIR-2.1 mRNA (PMID 29763691)
- [Glucose co-treated with Monocrotophos] results in increased expression of SNCA protein (PMID 29763691)

Effects on cell and tissue processes:
- Glucose results in decreased ATP biosynthetic process (PMID 29763691)
- [Monocrotophos co-treated with Glucose] results in decreased ATP biosynthetic process (PMID 29763691)
- Glucose results in decreased chemotaxis (PMID 27995639)
- [Glucose results in decreased long-term memory] which results in decreased chemotaxis (PMID 27995639)
- [Glucose results in decreased short-term memory] which results in decreased chemotaxis (PMID 27995639)
- [Monocrotophos promotes the reaction [Glucose results in decreased long-term memory]] which results in decreased chemotaxis (PMID 27995639)
- [Monocrotophos promotes the reaction [Glucose results in decreased short-term memory]] which results in decreased chemotaxis (PMID 27995639)
- Glucose results in decreased dopamine biosynthetic process (PMID 27995639)
- Monocrotophos promotes the reaction [Glucose results in decreased dopamine biosynthetic process] (PMID 27995639)
- Glucose promotes the reaction [Monocrotophos results in decreased learning] (PMID 29763691)
- CAT-2 protein affects the reaction [Glucose results in decreased locomotion involved in locomotory behavior] (PMID 27995639)
- [Glucose co-treated with Monocrotophos] results in decreased locomotion involved in locomotory behavior (PMID 27995639)
- Glucose results in decreased locomotion involved in locomotory behavior (PMID 27995639)
- Glucose promotes the reaction [Monocrotophos results in decreased long-term memory] (PMID 29763691)
- Glucose results in decreased long-term memory (PMID 27995639)
- Monocrotophos promotes the reaction [Glucose results in decreased long-term memory] (PMID 27995639)
- [[arsenite results in increased abundance of Arsenic] which affects metabolic process] which results in increased abundance of Glucose, in Body Regions (PMID 32142838)
- Glucose promotes the reaction [Monocrotophos results in decreased negative chemotaxis] (PMID 27995639)
- Glucose results in decreased neuron death, in Head (PMID 27995639)
- Glucose results in decreased neuron death, in Body Regions (PMID 27995639)
- Monocrotophos promotes the reaction [Glucose results in decreased neuron death], in Head (PMID 27995639)
- Glucose promotes the reaction [Monocrotophos results in decreased neuron projection extension], in Dopaminergic Neurons (PMID 29763691)
- Glucose results in decreased neuron projection extension, in Dopaminergic Neurons (PMID 29763691)
- [Glucose co-treated with Monocrotophos] results in increased protein oxidation (PMID 29763691)
- Glucose results in increased reactive oxygen species biosynthetic process (PMID 29763691)
- [Monocrotophos co-treated with Glucose] results in increased reactive oxygen species biosynthetic process (PMID 29763691)
- Glucose results in decreased short-term memory (PMID 27995639)
- Monocrotophos promotes the reaction [Glucose results in decreased short-term memory] (PMID 27995639)
